MNXR122014: 22alpha-hydroxysteroid 23-monooxygenase

Reaction: 6-deoxycathasterone (MNXM1371645) + a reduced flavin (MNXM728238) + O2 (MNXM735438) = an oxidized flavin (MNXM729100) + 6-deoxoteasterone (MNXM735212) + H2O (WATER)
Not balanced or not checked.
Compounds:
- 6-deoxycathasterone (MNXM1371645; chebi:20714), C28H50O2, charge 0, SMILES CC(C)[C@H](C)C[C@H](O)[C@@H](C)[C@H]1CC[C@H]2[C@@H]3CC[C@H]4C[C@@H](O)CC[C@]4(C)[C@H]3CC[C@]12C
- a reduced flavin (MNXM728238; chebi:62787), C12H11N4O2*, charge 0, SMILES [*]N1C2=CC(C)=C(C)C=C2NC2=C1NC(=O)NC2=O
- O2 (MNXM735438; chebi:15379), O2, charge 0, SMILES O=O
- an oxidized flavin (MNXM729100; chebi:60531), C12H8N4O2*, charge -1, SMILES [*]N1C2=CC(C)=C(C)C=C2N=C2C(=O)[N-]C(=O)N=C21
- 6-deoxoteasterone (MNXM735212; chebi:20716), C28H50O3, charge 0, SMILES CC(C)[C@H](C)[C@@H](O)[C@H](O)[C@@H](C)[C@H]1CC[C@H]2[C@@H]3CC[C@H]4C[C@@H](O)CC[C@]4(C)[C@H]3CC[C@]12C
- H2O (WATER; mnx:WATER), H2O, charge 0, SMILES [H]O[H]
EC numbers: 1.14.14.147 (22alpha-hydroxysteroid 23-monooxygenase)

The same reaction in each source database:
- MetaCyc RXN-774: 6-deoxocathasterone + dioxygen + a reduced [NADPH-hemoprotein reductase] => 6-deoxoteasterone + H2O + an oxidized [NADPH-hemoprotein reductase]
